OR5L1 (olfactory receptor, family 5, subfamily L, member 1)
Signalling relations curated in SPIKE. Organism: Homo sapiens.

- Member of: Olfactory receptors-F5 (family)